Pathway figure: Wnt signaling component gene in kidney of WT and KLTG
Paper: Klotho protects against mouse renal fibrosis by inhibiting Wnt signaling. Minoru Satoh, et al. Am J Physiol Renal Physiol. 2012 Dec 15;303(12):F1641-F1651. PMC3532475, F6
Candidate Homo sapiens genes, from OCR of the figure and alias matching: WNT7B, WNT7A, WNT5A, WNT8A, WNT16, WNT10B, WNT3, WNT6, WNT10A, WNT4, WNT1, WNT2, WNT9B, WNT3A, WNT5B, WNT9A, WNT8B, WNT2B, PEA15, WNT11

Caption: Microarray analysis of Wnt signaling component gene in kidney of WT and KLTG. Diagram of mammalian Wnt signaling pathway superimposed on oligonucleotide-based chip data at 14 days after UUO. Downregulated genes are displayed in green and upregulated genes are displayed in red. A: illustration of Wnt signaling pathway. B: gene expression of KLTG sham compared with WT sham. C: gene expression of WT UUO compared with WT sham. D: gene expression of KLTG UUO compared with KLTG sham. Six samples in each group were mixed and used for microarray analysis.
